Reaction: 4-coumaroyl-CoA (MNXM1363815) + H(+) (MNXM1) + NADPH (MNXM738702) = (E)-4-coumaraldehyde (MNXM4534) + NADP(+) (MNXM5) + CoA (MNXM727276)
Mass and charge balanced.

The same reaction in each source database:
- SABIO-RK: NADP+ + Coenzyme A + 4-Hydroxycinnamyl aldehyde = H+ + NADPH + 4-Coumaroyl-CoA

Names: cinnamoyl-CoA reductase
EC numbers: 1.2.1.44 (cinnamoyl-CoA reductase)
Source identifiers: SABIO-RK 1760
MetaNetX MNXR195647
